A KEGG ortholog group

Functional classification
KEGG Orthology (KO) > Brite Hierarchies > Protein families: metabolism > Protein phosphatases and associated proteins
Enzymes > 3. Hydrolases > 3.1  Acting on ester bonds > 3.1.3  Phosphoric-monoester hydrolases > 3.1.3.48  protein-tyrosine-phosphatase
Protein phosphatases and associated proteins > Protein tyrosine phosphatases (PTPs) > Class I PTPs (Dual specificity phosphatases) > Phosphatase of regenerating liver (PRL)

Name of this ortholog: protein tyrosine phosphatase type IVA
KEGG ortholog K18041
Symbol: PTP4A
EC: 3.1.3.48

Genes in model organisms
Homo sapiens (human): PTP4A3, PTP4A1, PTP4A2
Mus musculus (house mouse): Ptp4a1, Ptp4a2, Ptp4a3, Gm11780
Drosophila melanogaster (fruit fly): PRL-1
Caenorhabditis elegans (nematode): ptp-4A2
Rattus norvegicus (rat): Ptp4a1, Ptp4a2l1, Ptp4a3, Ptp4a1l3, Ptp4a2
Danio rerio (zebrafish): ptp4a2b, ptp4a3a, ptp4a2a, ptp4a1, ptp4a3b

Cross-references
GO: 0004727

References
Werner SR et al. Enhanced cell cycle progression and down regulation of p21(Cip1/Waf1) by PRL tyrosine phosphatases. Cancer Lett 202:201-11 (2003) doi:10.1016/S0304-3835(03)00517-2
